A KEGG ortholog group

Functional classification:
- KEGG Orthology (KO) > Brite Hierarchies > Protein families: metabolism > Cytochrome P450
- Enzymes > 1. Oxidoreductases > 1.14  Acting on paired donors, with incorporation or reduction of molecular oxygen > 1.14.14  With reduced flavin or flavoprotein as one donor, and incorporation of one atom of oxygen into the other donor > 1.14.14.64  this ortholog
- Cytochrome P450 > Cytochrome P450, plant type > CYP716 family

Name of this ortholog: beta-amyrin 6beta-monooxygenase
KEGG ortholog K22621
Symbol: CYP716E26
EC: 1.14.14.64

References:
- Yasumoto S et al. Functional Characterization of CYP716 Family P450 Enzymes in Triterpenoid Biosynthesis in Tomato. Front Plant Sci 8:21 (2017) doi:10.3389/fpls.2017.00021
